ECI2: pathway-derived functional interactions
Reactome functional interaction network. Organism: Homo sapiens.

ECI2 is functionally linked, without direction, to [same complex, shared input] PEX10, PEX12, PEX13, PEX14, PEX2, PEX5.